MNXR120408: tRNA-5-taurinomethyluridine 2-sulfurtransferase

Reaction: a [3-mercaptopyruvate sulfurtransferase]-L-cysteine (MNXM1089836) + a 5-taurinomethyl-2-thiouridine in tRNA (MNXM1101107) + diphosphate (MNXM11) + AMP (MNXM728294) + Acceptor (MNXM8975) = a [3-mercaptopyruvate sulfurtransferase]-S-sulfanyl-L-cysteine (MNXM1089837) + a 5-taurinomethyluridine in tRNA (MNXM1101026) + a reduced two electron carrier (MNXM36) + ATP (MNXM3)
Not balanced or not checked.
Compounds:
- a [3-mercaptopyruvate sulfurtransferase]-L-cysteine (MNXM1089836; metacycM:TUM1-L-cysteine), C3H5NOS*2, charge 0, SMILES [*]N[C@@H](CS)C([*])=O
- a 5-taurinomethyl-2-thiouridine in tRNA (MNXM1101107; metacycM:tRNA-with-5-taurinomethyl-2-thiouridine), C12H16N3O14P2S2*2, charge -3, SMILES [*]OP(=O)([O-])OC[C@H]1O[C@@H](N2C=C(NCCCS(=O)(=O)[O-])C(=O)NC2=S)[C@H](O)[C@@H]1OP(=O)([O-])O[*]
- diphosphate (MNXM11; chebi:33019), HO7P2, charge -3, SMILES [H]OP(=O)([O-])OP(=O)([O-])[O-]
- AMP (MNXM728294; chebi:456215), C10H12N5O7P, charge -2, SMILES NC1=NC=NC2=C1N=CN2[C@@H]1O[C@H](COP(=O)([O-])[O-])[C@@H](O)[C@H]1O
- Acceptor (MNXM8975; keggC:C00028)
- a [3-mercaptopyruvate sulfurtransferase]-S-sulfanyl-L-cysteine (MNXM1089837; metacycM:TUM1-S-sulfanylcysteine), C3H5NOS2*2, charge 0, SMILES [*]N[C@@H](CSS)C([*])=O
- a 5-taurinomethyluridine in tRNA (MNXM1101026; metacycM:tRNA-containing-5-taurinomethyluridine), C12H16N3O15P2S*2, charge -3, SMILES [*]OP(=O)([O-])OC[C@H]1O[C@@H](N2C=C(NCCCS(=O)(=O)[O-])C(=O)NC2=O)[C@H](O)[C@@H]1OP(=O)([O-])O[*]
- a reduced two electron carrier (MNXM36; metacycM:Donor-H2), H4*, charge 0, SMILES [H][*]([H])([H])[H]
- ATP (MNXM3; chebi:30616), C10H12N5O13P3, charge -4, SMILES NC1=NC=NC2=C1N=CN2[C@@H]1O[C@H](COP(=O)([O-])OP(=O)([O-])OP(=O)([O-])[O-])[C@@H](O)[C@H]1O
EC numbers: 2.8.1.14 (tRNA-5-taurinomethyluridine 2-sulfurtransferase)

The same reaction in each source database:
- MetaCyc RXN-16821: a [3-mercaptopyruvate sulfurtransferase]-S-sulfanyl-L-cysteine + a 5-taurinomethyluridine in tRNA + ATP + a reduced two electron carrier => a 5-taurinomethyl-2-thiouridine in tRNA + a [3-mercaptopyruvate sulfurtransferase]-L-cysteine + AMP + diphosphate + an oxidized electron carrier + H+
